Organism: not recorded

## Reactions catalysed
OA-6129 C + Water <=> Deacetylepithienamycin F + Pantothenic acid

Enzyme or complex: Putative cysteine transferase (SCATT_p08960, UniProt F8JNE7)